Phosphatidylinositol 3-kinase (PI3K) signaling pathway and signaling outputs
Rab GTPases: Emerging Oncogenes and Tumor Suppressive Regulators for the Editing of Survival Pathways in Cancer. Priya D. Gopal Krishnan, et al. Cancers (Basel). 2020 Feb;12(2):259. PMC7072214, Figure 5

Schematic representation of the phosphatidylinositol 3-kinase (PI3K) signaling pathway and signaling outputs. Conversion of phosphatidylinositol (4,5)-bisphosphate (PIP2) into phosphatidylinositol (3,4,5)-trisphosphate (PIP3), activates phosphatidylinositol-dependent kinase-1 (PDK1) resulting in phosphorylated AKT. Activation of mammalian target of rapamycin complex (mTORC) 1/2 results in phosphorylation of eukaryotic translation initiation factor 4e-binding protein1 (4EBP1)/ribosomal protein S6 kinase 1 (S6K1)/ serum and glucocorticoid-induced protein kinase (SGK). Glycogen synthase kinase 3 (GSK3) inhibits S phase specific cyclin D1 levels, regulating cell proliferation. AKT inhibits cyclin-dependent kinase (CDK) inhibitors, p21 and p27 promoting cell cycle progression. AKT inhibits the activation of caspase 9 and BCL-2 associated agonist of cell death (BAD), resulting in the inhibition of apoptosis.

Automatic matches of the figure's words to Homo sapiens gene names (unchecked): SGK1, BAD, BCL2, CCND1, CDK6, CDK4
